Organism: Homo sapiens

Regulation collected from pathway and interaction resources:
OCLN (Occludin) acts on [this gene product] [Cellinker, HINT, HPRD, InnateDB, KEGG; PMID 17916321, 17087658, 18662404, 23758859, 9792688, 10575001, 10601346, 11700038, 12169098, 19017651, 7798316]
PRKCE (Protein kinase C epsilon type) activates [this gene product] [REACH, Sparser, Wang; PMID 20139694, 23967087, 24727247]
EGFR (Epidermal growth factor receptor) acts on [this gene product] [HPRD, PhosphoPoint; PMID 12708492]
PTPRJ (Receptor-type tyrosine-protein phosphatase eta) acts on [this gene product] [DEPOD; PMID 19332538]
Signalling regulators without a cited paper, each inhibits [this gene product]: HSPA4 [KEGG]
Signalling regulators without a cited paper, each activates [this gene product]: IFNG, MAP3K20, PRKCA, PRKCB, PRKCD, PRKCG, PRKCH, PRKCQ [Wang]; NCOA1, SRC [KEGG]
AR (Androgen receptor) induces transcription of [this gene product] [GEREDB, HTRIdb, TRRUST, DoRothEA confidence D; PMID 18535113, 20610535]
CTNNB1 (Catenin beta-1) represses transcription of [this gene product] [TFactS; PMID 9990071]
E2F4 (Transcription factor E2F4) regulates transcription of [this gene product] [HTRIdb; PMID 17531812]
FOXP3 (Forkhead box protein P3) regulates transcription of [this gene product] [HTRIdb; PMID 20554955]
HDAC1 (Histone deacetylase 1) represses transcription of [this gene product] [TRRUST; PMID 20580679]
MYCN (N-myc proto-oncogene protein) induces transcription of [this gene product] [HTRI, HTRIdb, DoRothEA confidence D; PMID 16093321]
RUNX1 (Runt-related transcription factor 1) induces transcription of [this gene product] [PAZAR, Pavlidis2021, DoRothEA confidence D; PMID 25452107]
hsa-miR-105 targets the mRNA of [this gene product] [miRTarBase; PMID 24735924]
hsa-miR-212-3p targets the mRNA of [this gene product] [miRTarBase, miRecords; PMID 18162065]
hsa-miR-212-5p targets the mRNA of [this gene product] [miRTarBase; PMID 26692142]
hsa-miR-23a-3p targets the mRNA of [this gene product] [miRTarBase; PMID 37904170]
hsa-miR-4720-3p targets the mRNA of [this gene product] [miRTarBase; PMID 32314520]
Small molecules without a cited paper, each acts on [this gene product]: 5743 [CancerDrugsDB]
Binding partners, no direction known: ACTB [DOMINO, KEGG, SPIKE, Wang; PMID 16944923, 17145710]; ACTN4 [DOMINO, HPRD, IntAct, SPIKE; PMID 16944923, 17145710]; AFDN [HPRD, KEGG, Wang; PMID 10334923]; ANXA6 [DOMINO, SPIKE; PMID 16944923, 17145710]; CGN [HINT, HPRD, KEGG, SPIKE, Wang; PMID 11042084, 12023291, 33961781, 10613913, 17145710]; CLDN16 [HPRD, Wang; PMID 14628289]; CTNNA1 [HPRD, KEGG, Wang; PMID 9214391]; CTTN [HPRD, KEGG, Wang; PMID 11018051, 9792678]; FLNA [DOMINO, SPIKE; PMID 16944923, 17145710]; KIRREL1 [HINT, HPRD, IntAct; PMID 12578837, 22262837, 12865409]; KRT1 [DOMINO, SPIKE; PMID 16944923]; KRT10 [DOMINO, SPIKE; PMID 16944923, 17145710]; KRT8 [DOMINO, SPIKE; PMID 16944923, 17145710]; PLEC [DOMINO, SPIKE; PMID 16944923]; SPTAN1 [DOMINO, SPIKE; PMID 16944923, 17145710]; [this gene product] [BioGRID, HINT, HPRD; PMID 35283834, 17928286, 18636092, 21387411, 22030391, 26023235, 10026224, 10966866]; TJP2 [HINT, HPRD, Wang; PMID 10026224, 10575001, 35271311, 10966866, 7542259]; TJP3 [HPRD, Wang; PMID 9531559]; TRPC4 [HPRD, TRIP; PMID 15540229]; TUBA1C [DOMINO, SPIKE; PMID 16944923, 17145710]; TUBB [InnateDB, SPIKE; PMID 16944923, 17145710]; TUBB4A [DOMINO, SPIKE; PMID 16944923, 17145710]; VIM [DOMINO, SPIKE; PMID 16944923, 17145710]

Intercellular roles and location: adhesion, cell adhesion, extracellular, gap junction, intracellular, intracellular intercellular related, plasma membrane, tight junction
NetPath pathways: Gastrin

Target: TJP1
Identifier: Q07157
Protein name: Tight junction protein 1